Curated chemical-gene interactions, Comparative Toxicogenomics Database
Organism: Xenopus tropicalis

The compound results in decreased expression of mRNA:
- PPARG (PMID 27894914)

The compound results in increased activity of protein:
- RXRA (PMID 27894914)

Compound: triphenyltin (MeSH C030665)
